indoleacetate--CoA ligase
Rhea reaction RHEA:69715

Enzyme classification: EC 6.2.1.75, indoleacetate--CoA ligase
Equation: (indol-3-yl)acetate + ATP + CoA = (indol-3-yl)acetyl-CoA + AMP + diphosphate
Left side:
- (indol-3-yl)acetate [indole-3-acetate]: CHEBI:30854; formula C10H8NO2, charge -1; SMILES O=C([O-])Cc1c[nH]c2ccccc12
- ATP [ATP(4−)]: CHEBI:30616; formula C10H12N5O13P3, charge -4; SMILES Nc1ncnc2c1ncn2[C@@H]1O[C@H](COP(=O)([O-])OP(=O)([O-])OP(=O)([O-])[O-])[C@@H](O)[C@H]1O
- CoA [coenzyme A(4−)]: CHEBI:57287; formula C21H32N7O16P3S, charge -4; SMILES CC(C)(COP(=O)([O-])OP(=O)([O-])OC[C@H]1O[C@@H](n2cnc3c(N)ncnc32)[C@H](O)[C@@H]1OP(=O)([O-])[O-])[C@@H](O)C(=O)NCCC(=O)NCCS
Right side:
- (indol-3-yl)acetyl-CoA [indol-3-ylacetyl-CoA(4−)]: CHEBI:57271; formula C31H39N8O17P3S, charge -4; SMILES CC(C)(COP(=O)([O-])OP(=O)([O-])OC[C@H]1O[C@@H](n2cnc3c(N)ncnc32)[C@H](O)[C@@H]1OP(=O)([O-])[O-])[C@@H](O)C(=O)NCCC(=O)NCCSC(=O)Cc1c[nH]c2ccccc12
- AMP [adenosine 5'-monophosphate(2−)]: CHEBI:456215; formula C10H12N5O7P, charge -2; SMILES Nc1ncnc2c1ncn2[C@@H]1O[C@H](COP(=O)([O-])[O-])[C@@H](O)[C@H]1O
- diphosphate [diphosphate(3−)]: CHEBI:33019; formula HO7P2, charge -3; SMILES O=P([O-])([O-])OP(=O)([O-])O
Reaction SMILES (left to right): O=C([O-])CC1=CN/C2=C\C=C/C=C\12.NC1=NC=NC2=C1N=CN2[C@@H]1O[C@H](COP(=O)([O-])OP(=O)([O-])OP(=O)([O-])[O-])[C@@H](O)[C@H]1O.CC(C)(COP(=O)([O-])OP(=O)([O-])OC[C@H]1O[C@@H](N2C=NC3=C2N=CN=C3N)[C@H](O)[C@@H]1OP(=O)([O-])[O-])[C@@H](O)C(=O)NCCC(=O)NCCS>>CC(C)(COP(=O)([O-])OP(=O)([O-])OC[C@H]1O[C@@H](N2C=NC3=C2N=CN=C3N)[C@H](O)[C@@H]1OP(=O)([O-])[O-])[C@@H](O)C(=O)NCCC(=O)NCCSC(=O)C/C1=C/NC2=C1C=CC=C2.NC1=NC=NC2=C1N=CN2[C@@H]1O[C@H](COP(=O)([O-])[O-])[C@@H](O)[C@H]1O.O=P([O-])([O-])OP(=O)([O-])O
Status: approved, chemically balanced.
Comment: Multi-step reaction: RHEA:69719 and RHEA:69723
Specific form of: a carboxylate + ATP + CoA = an acyl-CoA + AMP + diphosphate (RHEA:24336)

Enzymes curated in Swiss-Prot (1 proteins, 1 organisms):
- Aromatoleum aromaticum (strain DSM 19018 / LMG 30748 / EbN1) (Azoarcus sp. (strain EbN1)): iaaB, Indoleacetate--CoA ligase (Q5P603; physiological direction left-to-right; experimental; PMID:27102732)

Literature: PMID:27102732
